Organism: Homo sapiens

Regulation collected from pathway and interaction resources:
AR (Androgen receptor) regulates transcription of [this gene product] [HTRIdb; PMID 20610535]
Binding partners, no direction known: TFAM [HPRD, SPIKE; PMID 12068295, 12897151]; [this gene product] [HINT, HPRD; PMID 12068295, 31251801]

Intercellular roles and location: intracellular

Target: TFB1M
Identifier: Q8WVM0
Protein name: Dimethyladenosine transferase 1, mitochondrial